Reaction class: C1b-C8y:*-C8y:C2c+C8y-C8y+C8y; N2a-N4x:*-C8y:C2c-C8y
KEGG reaction class RC02568 (atom-type changes at the reaction centre, the different atoms and the matched atoms)

[Substrate-product pairs]
- 2-Imino-3-(7-chloroindol-3-yl)propanoate / 3,4-Bis(7-chloroindol-3-yl)pyrrole-2,5-dicarboxylate
- IPA imine / Chromopyrrolate

[Reactions]
- 4 2-Imino-3-(7-chloroindol-3-yl)propanoate + Oxygen <=> 2 3,4-Bis(7-chloroindol-3-yl)pyrrole-2,5-dicarboxylate + 2 Ammonia + 2 H2O (R09566)
- 2 IPA imine <=> Chromopyrrolate (R11120)

[Pathways]
- Staurosporine biosynthesis (rn00404)
- Metabolic pathways (rn01100)
- Biosynthesis of secondary metabolites (rn01110)

[Orthologs]
- dichlorochromopyrrolate synthase / catalase [EC:1.21.98.2 1.11.1.6] (K19885)
- chromopyrrolic acid synthase (K20076)
